Organism: Mus musculus

Ligands in cell-cell communication lists:
- Gm8909: listed by Baccin 2020; membrane ligand; curators' verdict: not expressed

Receptor: Kir3dl2